# Edaravone (USAN/JP18/INN)
KEGG drug D01552
Also called: Radicava (TN); Radicut (TN)

## Properties
  Formula: C10H10N2O
  Exact mass: 174.0793
  Mol weight: 174.20

## Efficacy
  Cerebroprotective

## Diseases
  Amyotrophic lateral sclerosis

## Classification
  Anatomical Therapeutic Chemical (ATC) classification > N NERVOUS SYSTEM > N07 OTHER NERVOUS SYSTEM DRUGS > N07X OTHER NERVOUS SYSTEM DRUGS > N07XX Other nervous system drugs > N07XX14 Edaravone
  USP drug classification > Central Nervous System Agents > Amyotrophic Lateral Sclerosis (ALS) Agents > Edaravone
  Therapeutic category of drugs in Japan > 1  Agents affecting nervous system and sensory organs > 11  Agents affecting central nervous system > 119  Miscellaneous > 1190  Miscellaneous
  Drugs listed in the Japanese Pharmacopoeia > Chemicals
  New drug approvals in the USA [br08319.html] > New molecular entities and new therapeutic biological products
  New drug approvals in Japan [br08318.html] > Drugs with new active ingredients
  New drug approvals in the USA, Europe and Japan [br08328.html] > Approval dates by FDA, EMA and PMDA

## Comment
  free radical scavenger
  Same as: C13008
  Therapeutic category: 1190
  ATC code: N07XX14
  Product: D01552<JP/US>

## Cross-references
  CAS: 89-25-8
  PubChem: 7848615
  PDB-CCD: W1P[PDBj]
  LigandBox: D01552
  NIKKAJI: J37.341I
